Organism: Homo sapiens

Regulation collected from pathway and interaction resources:
1. EGFR (Epidermal growth factor receptor) activates [this gene product] [PhosphoSite, SIGNOR, Sparser, iPTMnet; PMID 26721396, 27111472, 31262713]
2. BRAF (Serine/threonine-protein kinase B-raf) inhibits [this gene product] [SIGNOR; PMID 33684228]
3. AR (Androgen receptor) regulates transcription of [this gene product] [HTRIdb; PMID 20610535]
4. Phosphorylation at Tyr593 by EGFR [PhosphoSite, SIGNOR, Sparser; PMID 27111472, 31262713, 26721396]
5. Binding partners, no direction known: KEAP1 [HINT, IntAct; PMID 19615732, 31262713]

Intercellular roles and location: intracellular

Target: NIBAN2
Identifier: Q96TA1
Protein name: Protein Niban 2